Organism: Homo sapiens

Regulation collected from pathway and interaction resources:
- MYC (Myc proto-oncogene protein) induces transcription of [this gene product] [ARACNe-GTEx, DoRothEA-A, HTRI, HTRIdb, RegNetwork, TRED, DoRothEA confidence A; PMID 12695333]

Intercellular roles and location: cell surface, intracellular, plasma membrane, receptor, transmembrane

Target: GPR4
Identifier: P46093
Protein name: G protein-coupled receptor 4